One subsystem of iRM23NL: Genome-scale metabolic model of Rothia mucilaginosa DSM20746 (BioModels MODEL2310240001), a genome-scale metabolic model of Rothia mucilaginosa ATCC 25296: 3 reactions and 1 gene.

1. L leucine dehydrogenase, EC 1.4.1.9
   H2O + L-Leucine + NAD+ <-> 4-Methyl-2-oxopentanoate + H+ + NADH + Ammonium  (cytosol)

2. Leucine transaminase, EC 2.6.1.42, 2.6.1.6, 2.6.1.67
   2-Oxoglutarate + L-Leucine <-> 4-Methyl-2-oxopentanoate + L-Glutamate  (cytosol)
   Genes: ROTMU0001_RS00040

3. Valine transaminase, EC 2.6.1.42, 2.6.1.6
   2-Oxoglutarate + L-Valine <-> 3-Methyl-2-oxobutanoate + L-Glutamate  (cytosol)
   Genes: ROTMU0001_RS00040

Subsystem: Valine, leucine and isoleucine degradation